PLA2G3 (Homo sapiens): relations recorded in HumanCyc
These relations were computed from reaction records, so a cited paper may support only one of the underlying steps.

PLA2G3 catalyses a step that follows the step catalysed by CEPT1 [PMID 10191259]; CHPT1; LPCAT1; LPCAT2; LPCAT3; LPCAT4.
PLA2G3 catalyses a step that precedes the step catalysed by CLC; LGALS13; LPCAT1; LPCAT2; LPCAT3; LPCAT4; LYPLA1; LYPLA2; PLA2G15; PNPLA6.